MNXR202879: beta-1,2-glucosyltransferase

Reaction: [(1->2)-beta-D-glucosyl](n) + a D-glucoside = [(1->2)-beta-D-glucosyl](n-1) + a beta-D-glucosyl-(1->2)-D-glucoside
Not balanced or not checked.
Compounds:
- [(1->2)-beta-D-glucosyl](n) (MNXM1088801; rheaP:11881)
- a D-glucoside (MNXM731052; chebi:35436), C6H11O6*, charge 0, SMILES [*]OC1O[C@H](CO)[C@@H](O)[C@H](O)[C@H]1O
- [(1->2)-beta-D-glucosyl](n-1) (MNXM1088802; rheaP:11882)
- a beta-D-glucosyl-(1->2)-D-glucoside (MNXM1561333; chebi:229541), C12H21O11*, charge 0, SMILES [*]OC1O[C@H](CO)[C@@H](O)[C@H](O)[C@H]1O[C@@H]1O[C@H](CO)[C@@H](O)[C@H](O)[C@H]1O
EC numbers: 2.4.1.391 (beta-1,2-glucosyltransferase)

The same reaction in each source database:
- Rhea 78691: a D-glucoside + [(1->2)-beta-D-glucosyl](n) = a beta-D-glucosyl-(1->2)-D-glucoside + [(1->2)-beta-D-glucosyl](n-1)
